ectodysplasin-A
KEGG ortholog K05480
Symbol: EDA

[Pathways]
* Cytokine-cytokine receptor interaction (map04060)
* NF-kappa B signaling pathway (map04064)

[Diseases]
* Tooth agenesis (H00625)
* Hypohidrotic ectodermal dysplasia (H00651)

[Functional classification]
* KEGG Orthology (KO) > Brite Hierarchies > Protein families: signaling and cellular processes > Cytokines and neuropeptides
* Cytokines and neuropeptides > Cytokines > Tumor necrosis fators

[Genes in model organisms]
* Homo sapiens (human): EDA
* Mus musculus (house mouse): Eda
* Rattus norvegicus (rat): Eda
* Danio rerio (zebrafish): eda

[References]
* Mikkola ML et al. Ectodysplasin, a protein required for epithelial morphogenesis, is a novel TNF homologue and promotes cell-matrix adhesion. Mech Dev 88:133-46 (1999) doi:10.1016/s0925-4773(99)00180-x
* Gaur U and Aggarwal BB. Regulation of proliferation, survival and apoptosis by members of the TNF superfamily. Biochem Pharmacol 66:1403-8 (2003) doi:10.1016/S0006-2952(03)00490-8
* Bodmer JL et al. The molecular architecture of the TNF superfamily. Trends Biochem Sci 27:19-26 (2002) doi:10.1016/S0968-0004(01)01995-8
